Cyclohexenes
Homo sapiens, Comparative Toxicogenomics Database, MeSH D053138

Interactions in context:
- Cyclohexenes analog inhibits the reaction [CYP2C8 protein results in increased metabolism of Paclitaxel] (PMID 20452209)
- Cyclohexenes analog inhibits the reaction [CYP2C9 protein results in increased metabolism of Diclofenac] (PMID 20452209)
- Cyclohexenes analog binds to and results in increased activity of HCAR2 protein (PMID 20452209)
